RHEA:87815: L-isoleucine(out) + H(+)(out) = L-isoleucine(in) + H(+)(in)

Left side:
- L-isoleucine [L-isoleucine zwitterion] (outside): CHEBI:58045; formula C6H13NO2, charge 0; SMILES CC[C@H](C)[C@H]([NH3+])C(=O)[O-]
- H(+) [hydron] (outside): CHEBI:15378; formula H, charge 1; SMILES [H+]
Right side:
- L-isoleucine [L-isoleucine zwitterion] (inside): CHEBI:58045; formula C6H13NO2, charge 0; SMILES CC[C@H](C)[C@H]([NH3+])C(=O)[O-]
- H(+) [hydron] (inside): CHEBI:15378; formula H, charge 1; SMILES [H+]
Status: approved, transport across a membrane, chemically balanced.
Cross-references: MetaCyc RXN-24554

Enzymes curated in Swiss-Prot (1 proteins, 1 organisms):
- Arabidopsis thaliana (Mouse-ear cress): CAT6, Cationic amino acid transporter 6 (Q9LZ20; physiological direction right-to-left; curator inference; PMID:17052324)

Literature: PMID:8567681, PMID:12148530
